Igf1: innate immunity interactions
Curated in InnateDB. Organism: Mus musculus.

Nfatc1 transcriptionally up-regulates Igf1 (transcriptional regulation; Igf1 DNA). chromatin immunoprecipitation assay, skeletal muscle myoblast, myoblast cell line, PMID 17303652
Nfatc3 transcriptionally up-regulates Igf1 (transcriptional regulation; Igf1 DNA). chromatin immunoprecipitation assay, skeletal muscle myoblast, myoblast cell line, PMID 17303652